Targeting Histone Modifications in Breast Cancer: A Precise Weapon on the Way
Targeting Histone Modifications in Breast Cancer: A Precise Weapon on the Way. Wei Li, et al. Front Cell Dev Biol. 2021;9:736935. PMC8476812, F6

Molecular insights into EZH2-driven BC tumorigenesis. (A) In BC cells, EZH2 expression is upregulated by several factors and loss of microRNAs. Upregulated EZH2 elevate the H3K27me3 and transcriptional repression of several TSGs, such as RUNX3, CDKN1B, CDKN1C, which promote the proliferation, invasion, migration, EMT, CSCs, drug resistance and inhibit apoptosis, immunogenicity and HR repair. EZH2 promotes activation of oncogenes in a PRC2-independent manner, such as IL-6, CXCL-8, NOTCH1, MMP2/7, etc. EZH2 suppresses invasion, migration, EMT, and bone metastasis via inhibiting LOX, SNAIL, and SOX4. (B) EZH2 executes context-dependent activation which can be either dependent or independent on its methyltransferase activity. In ER-positive BC, ER recruits PRC2 complex to the promoter of NF-κB target genes (IL-6, IL-8) to inactivate transcription. In ER-negative basal-like BC, EZH2 acts as a co-activator of RelA and RelB to promote the expression of IL-6, IL-8, and IL-11 which in turn activates NF-κB signaling pathway through a positive feedback leading to constitutive activation of these genes and anti-apoptosis, angiogenesis, metastasis, and chemotherapy resistance. In TNBC, upon normoxia, PRC2 inactivates matrix metalloproteinase gene (MMPs) by catalyzing H3K27me3 at the promoter region. Upon hypoxia, HIF1-α inhibits PRC2 activation by repressing protein expression of SUZ12 and EED, leading to functional switching to EZH2/FOXM1-depedent induction of MMPs expression.

Text mining of the figure suggests these Homo sapiens genes: ELK1, MYC, CXCR4, MMP7, MMP2, NOTCH1, TNF, EZH2, KLF2, RUNX3, CDKN1C, BIK, CDKN1B, TP53, GREB1, FOXO3, FOXC1, RAD51, FOSB, CIITA, CDH1, SOCS3, PER2, SIAH1, LOX, SOX4
